Mafk: innate immunity interactions
Curated in InnateDB. Organism: Mus musculus.

Tal1 interacts with Mafk (physical association; Mafk dna). chromatin immunoprecipitation assay, hematopoietic progenitor cell, hematopoietic cell line, PMID 19346495